Caption: The MapMan mitochondrial electron transport pathway. The data indicate that there are 52 and 23 DEGs in plants treated with the flash (above) and 60 s (below) treatments, respectively. Similarly, the mitochondrial apparatus is more profoundly activated by the flash than by the 60 s treatment. Twelve genes associated with metabolite transporters exhibit differential overexpression in the flash treatment, with seven being exclusive to this treatment. For the 60 s treatment, six metabolite transporter genes are found. Eight genes associated with cytochrome c are overexpressed by the flash treatment, while no gene is altered by the 60 s treatment. For complex I of the electron transport, the flash treatment alters 11 genes, with 10 specific ones. The genes that are overexpressed are indicated in red, while those that are underexpressed are indicated in blue
Paper: Comparison of the Effects of UV-C Light in the Form of Flash or Continuous Exposure: A Transcriptomic Analysis on Arabidopsis thaliana L. Seyed Mehdi Jazayeri, et al. Int J Mol Sci. 2024 Dec;25(24). PMC11676349, F10
Pathway figure: MapMan mitochondrial electron transport pathway
